MNXR176591: RXN-13096.c

Reaction: (R)-2-hydroxyglutaryl-CoA = 5-oxo-2-furoyl-CoA + H2O
Not balanced or not checked.
Compounds:
- (R)-2-hydroxyglutaryl-CoA (MNXM3159; chebi:132946), C26H37N7O20P3S, charge -5, SMILES CC(C)(COP(=O)([O-])OP(=O)([O-])OC[C@H]1O[C@@H](N2C=NC3=C2N=CN=C3N)[C@H](O)[C@@H]1OP(=O)([O-])[O-])[C@@H](O)C(=O)NCCC(=O)NCCSC(=O)[C@H](O)CCC(=O)[O-]
- 5-oxo-2-furoyl-CoA (MNXM4393; metacycM:CPD-14109), C26H34N7O19P3S, charge -4, SMILES CC(C)(COP(=O)([O-])OP(=O)([O-])OC[C@H]1O[C@@H](N2C=NC3=C2N=CN=C3N)[C@H](O)[C@@H]1OP(=O)([O-])[O-])[C@@H](O)C(=O)NCCC(=O)NCCSC(=O)C1=CCC(=O)O1
- H2O (WATER; mnx:WATER), H2O, charge 0, SMILES [H]O[H]

The same reaction in each source database:
- ModelSEED rxn23381 (RXN-13096.c): H2O + H+ + 5-oxo-2-furoyl-CoA = 2-Hydroxyglutaryl-CoA
